Biotransformation rule bt0209: 4-unsubstituted Phenol derivative -> 4-Hydroxybenzoate derivative (EAWAG-BBD)

Aerobic Likelihood: Unlikely
EAWAG-BBD Reaction(s):
- Phenol (Oc1ccccc1) + CO2 => 4-Hydroxybenzoate (Oc1ccc(cc1)C([O-])=O) + H+; catalysed by 4-hydroxybenzoate decarboxylase (EC 4.1.1.61); reference: He Z, Wiegel J. Eur J Biochem (1995) 229(1): 77-82.
Enzymes whose known reactions match this rule in silico (enviLink): 4-hydroxybenzoate decarboxylase (EC 4.1.1.61).